Pathway figure: Activation of the MAC1-ERK1/2-NOX2 Pathway Is Required for LPS-Induced Sustaining Reactive Microgliosis, Chronic Neuroinflammation and Neurodegeneration
Paper: Activation of the MAC1-ERK1/2-NOX2 Pathway Is Required for LPS-Induced Sustaining Reactive Microgliosis, Chronic Neuroinflammation and Neurodegeneration. Shih-Heng Chen, et al. Antioxidants (Basel). 2022 Jun;11(6):1202. PMC9220294, F8
Possible Homo sapiens genes, matched automatically to the figure's text: TLR4, MYD88, HMGB1, GP9
Possible Mus musculus genes, matched automatically to the figure's text: Myd88, Hmgb1, Gp9

Caption: Schematic drawing depicting possible signaling pathways mediating LPS-elicited acute and chronic neuroinflammation. The TLR4 signaling pathway plays a critical role in initiating LPS-elicited acute neuroinflammation but may not be sufficient to maintain chronic neuroinflammation. This study revealed that the activation of the MAC1-NOX2-ERK1/2 pathway is essential in the initiation/maintenance of chronic neuroinflammation and in triggering the resultant neuronal loss. Further evidence indicates that the coupling of MAC1 and its downstream effector NOX2 is essential in maintaining sustained reactive microgliosis and chronic neuroinflammation. During the chronic neuroinflammatory stage, continuing activation of MAC1 by DAMPs primarily released from damaged/dying neurons triggers long-lasting ERK1/2 phosphorylation, which further activates NOX2. The MAC1-NOX2 axis activation in microglia produces superoxide and ROS to cause oxidative stress, forming a vicious feedforward cycle to maintain the reactive microgliosis. Continuing operation of this vicious cycle serves as a critical driving force to sustain low-grade neuroinflammation and drive neurodegeneration.
